5-methoxycarbonylmethyl-2-thiouridine-tRNA biosynthesis in Coprinopsis cinerea (strain Okayama-7 / 130 / ATCC MYA-4618 / FGSC 9003) (Inky cap fungus) (Hormographiella aspergillata)

Class: tRNA modification

Member: Ubiquitin-related modifier 1, gene URM1, UniProt A8P008
  Location: Cytoplasm
  Function: Acts as a sulfur carrier required for 2-thiolation of mcm(5)S(2)U at tRNA wobble positions of cytosolic tRNA(Lys), tRNA(Glu) and tRNA(Gln). Serves as sulfur donor in tRNA 2-thiolation reaction by being thiocarboxylated (-COSH) at its C-terminus by the MOCS3 homolog UBA4. The sulfur is then transferred to tRNA to form 2-thiolation of mcm(5)S(2)U. Prior mcm(5) tRNA modification by the elongator complex is required for 2-thiolation. Also acts as a ubiquitin-like protein (UBL) that is covalently conjugated via an isopeptide bond to lysine residues of target proteins such as AHP1. The thiocarboxylated form serves as substrate for conjugation and oxidative stress specifically induces the formation of UBL-protein conjugates.
  Evidence for the pathway: by sequence model
